superpathway of acrylonitrile degradation

Organisms with evidence: Pseudomonas chlororaphis subsp. chlororaphis
Source: MetaCyc

Reaction steps:
1. acrylonitrile + H2O => acrylamide (EC 4.2.1.84; R310-RXN)
   enzyme: acrylonitrile hydratase, gene not recorded (protein nitrile hydratase α subunit + nitrile hydratase β subunit); cofactors: pyrroloquinoline quinone
   enzyme: acrylonitrile hydratase [Pseudomonas chlororaphis], encoded by nthB (P27763) + nthA (P27764)
   enzyme: acrylonitrile hydratase, encoded by nthB, nthA
2. acrylamide + H2O => ammonium + acrylate (EC 3.5.1.4; R311-RXN)
   enzyme: amidase, gene not recorded (protein α subunit of amidase); cofactors: Fe2+; inhibited by Ni2+, Cu2+, Hg2+
   enzyme: acrylamide amidase, gene not recorded (protein amidase subunit)
   enzyme: Acrylamidase, encoded by amiE
3. acrylonitrile + 2 H2O => acrylate + ammonium (EC 3.5.5.7; R309-RXN)
   enzyme: aliphatic nitrilase, gene not recorded (protein aliphatic nitrilase subunit)

Genes (3): nthB, nthA, amiE

Identifier: P344-PWY
Pathway class: Acrylonitrile Degradation
Sub-pathways: acrylonitrile degradation II; acrylonitrile degradation I
Expected taxonomic range: Pseudomonadota; Actinobacteria
